EC 3.4.11.27: archaeal arginyl aminopeptidase

Reaction catalysed:
- an N-terminal L-arginyl-L-aminoacyl-[protein] + H2O = an N-terminal L-alpha-aminoacyl-[protein] + L-arginine
Comments:
- The enzyme from the archaeon Pyrococcus horikoshii OT3 is thermostable.
- In that enzyme Cys(100) is the nucleophile responsible for the proteolytic activity, while Tyr(120) regulates the catalytic conformation of Cys(100) through a hydrogen bond, thereby affecting enzyme activity.
- The activity with L-Arginine is 90-300 times higher than with other N-terminal amino acids.
- The enzyme shows low endopeptidase activity.
Class: Hydrolases (EC 3.-.-.-) > Acting on peptide bonds (peptidases) (EC 3.4.-.-) > Aminopeptidases (EC 3.4.11.-)
Rhea reactions: an N-terminal L-arginyl-L-aminoacyl-[protein] + H2O = an N-terminal L-alpha-aminoacyl-[protein] + L-arginine (RHEA:78707)
